Il4ra (MGI:MGI:105367)
GO-CAM causal activity model. Organism: Mus musculus.

Annotated activities:
- Il4ra acts causally upstream of or within positive regulation of myoblast fusion [mutant phenotype: PMID 12757709]
- Il4ra acts causally upstream of or within immunoglobulin mediated immune response [mutant phenotype: PMID 15944273]
- Il4ra acts causally upstream of or within positive regulation of mast cell degranulation [mutant phenotype: PMID 15944273]
- Il4ra acts causally upstream of or within defense response to protozoan [mutant phenotype: PMID 7927664]
- Il4ra acts causally upstream of or within positive regulation of T-helper 2 cell differentiation [genetic interaction: PMID 16424184]
- Il4ra acts causally upstream of or within positive regulation of immunoglobulin production [mutant phenotype: PMID 15944273]
- Il4ra acts causally upstream of or within negative regulation of T-helper 1 cell differentiation [genetic interaction: PMID 16424184]
Other statements:
- Il4ra (part of signaling receptor complex) [sequence orthology: PMID 23382219]